MNXR168164: ferredoxin:thioredoxin reductase

Reaction: 2 oxidized [2Fe-2S]-[ferredoxin] + [thioredoxin]-dithiol = 2 reduced [2Fe-2S]-[ferredoxin] + [thioredoxin]-disulfide
Not balanced or not checked.
EC numbers: 1.8.7.2 (ferredoxin:thioredoxin reductase)

The same reaction in each source database:
- Rhea 42336: [thioredoxin]-disulfide + 2 reduced [2Fe-2S]-[ferredoxin] + 2 H(+) = [thioredoxin]-dithiol + 2 oxidized [2Fe-2S]-[ferredoxin]
